Persistent Organic Pollutants
Gallus gallus, Comparative Toxicogenomics Database, MeSH D000083462

Effects on cell and tissue processes:
- Glutamic Acid promotes the reaction [Persistent Organic Pollutants results in increased glutathione metabolic process], in Cerebellum, Interneurons, Cells, Cultured (PMID 33497742)
- Glutamic Acid promotes the reaction [[Persistent Organic Pollutants results in increased glutathione metabolic process] which results in decreased abundance of Glutathione], in Cerebellum, Interneurons, Cells, Cultured (PMID 33497742)
- Persistent Organic Pollutants promotes the reaction [Glutamic Acid results in increased glutathione metabolic process], in Cerebellum, Interneurons, Cells, Cultured (PMID 33497742)
- Persistent Organic Pollutants promotes the reaction [[Glutamic Acid results in increased glutathione metabolic process] which results in decreased abundance of Glutathione], in Cerebellum, Interneurons, Cells, Cultured (PMID 33497742)
- Persistent Organic Pollutants results in increased glutathione metabolic process, in Cerebellum, Interneurons, Cells, Cultured (PMID 33497742)
- [Persistent Organic Pollutants results in increased glutathione metabolic process] which results in decreased abundance of Glutathione, in Cerebellum, Interneurons, Cells, Cultured (PMID 33497742)
- CGP 39551 inhibits the reaction [Persistent Organic Pollutants promotes the reaction [Glutamic Acid results in increased negative regulation of cellular metabolic process]], in Cerebellum, Interneurons, Cells, Cultured (PMID 33497742)
- CGP 39551 inhibits the reaction [Persistent Organic Pollutants results in increased negative regulation of cellular metabolic process], in Cerebellum, Interneurons, Cells, Cultured (PMID 33497742)
- Dizocilpine Maleate inhibits the reaction [Persistent Organic Pollutants promotes the reaction [Glutamic Acid results in increased negative regulation of cellular metabolic process]], in Cerebellum, Interneurons, Cells, Cultured (PMID 33497742)
- Dizocilpine Maleate inhibits the reaction [Persistent Organic Pollutants results in increased negative regulation of cellular metabolic process], in Cerebellum, Interneurons, Cells, Cultured (PMID 33497742)
- Glutamic Acid promotes the reaction [Persistent Organic Pollutants results in increased negative regulation of cellular metabolic process], in Cerebellum, Interneurons, Cells, Cultured (PMID 33497742)
- Persistent Organic Pollutants promotes the reaction [Glutamic Acid results in increased negative regulation of cellular metabolic process], in Cerebellum, Interneurons, Cells, Cultured (PMID 33497742)
- Persistent Organic Pollutants results in increased negative regulation of cellular metabolic process, in Cerebellum, Interneurons, Cells, Cultured (PMID 33497742)
- Dizocilpine Maleate inhibits the reaction [Persistent Organic Pollutants promotes the reaction [Glutamic Acid results in increased positive regulation of cytosolic calcium ion concentration]], in Cerebellum, Interneurons, Cells, Cultured (PMID 33497742)
- Persistent Organic Pollutants promotes the reaction [Glutamic Acid results in increased positive regulation of cytosolic calcium ion concentration], in Cerebellum, Interneurons, Cells, Cultured (PMID 33497742)
